Organism: Homo sapiens
Source: UniProt keyword, keyword

Members (8):
1. CAVIN1, DHX9, MTERF1, TTF1, TTF2, WDR82, XRN2, ZC3H4

Category: Transcription termination